NAD(+) biosynthesis in Xylella fastidiosa (strain M23)

Class: Cofactor biosynthesis

Sub-pathway: deamido-NAD(+) from nicotinate D-ribonucleotide
Step 1 of 1: Probable nicotinate-nucleotide adenylyltransferase, gene nadD (XfasM23_1312), UniProt B2I5T8, EC 2.7.7.18
  nicotinate beta-D-ribonucleotide + ATP + H(+) = deamido-NAD(+) + diphosphate [RHEA:22860]
  Evidence for the pathway: by sequence model
